Kir2.2
Class: voltage-gated ion channel
Family: Inwardly rectifying potassium channels (KIR)
Genes: human KCNJ12; mouse Kcnj12; rat Kcnj12

Ligands:
- Endogenous: Mg2+ (inhibitor, non-selective; pIC50 5.0; human; PMID 8735700)
- Ba2+ (gating inhibitor, antagonist; pKi 5.2; rat; PMID 9592090)
- Ba2+ (gating inhibitor, antagonist; mouse; PMID 8083233)
- Cs+ (gating inhibitor, antagonist; mouse; PMID 8083233)